Pathway: riboflavin biosynthesis
Organism: Aeromonas salmonicida (strain A449)

Class: Cofactor biosynthesis

Sub-pathway: 2-hydroxy-3-oxobutyl phosphate from D-ribulose 5-phosphate
Step 1 of 1: 3,4-dihydroxy-2-butanone 4-phosphate synthase, gene ribB (ASA_1293), UniProt A4SKH7, EC 4.1.99.12
  D-ribulose 5-phosphate = (2S)-2-hydroxy-3-oxobutyl phosphate + formate + H(+) [RHEA:18457]
  Cofactors: Mg(2+), Mn(2+)
  Function: Catalyzes the conversion of D-ribulose 5-phosphate to formate and 3,4-dihydroxy-2-butanone 4-phosphate.
  Evidence for the pathway: by sequence model
